CRP (C-reactive protein, pentraxin-related)
Signalling relations curated in SPIKE. Organism: Homo sapiens.

- Interacts with: FCN2 [PMID 17581635]